LPCAT1
Type: protein
Organism: Homo sapiens
Identifier: Q8NF37
Protein name: Lysophosphatidylcholine acyltransferase 1

Curated causal relations that act on it:
1. SCF-betaTRCP (complex: SKP1, CUL1, BTRC) destabilizes LPCAT1 by polyubiquitination at Lys221 (RTCLITFkPGAFIPG).
  Evidence (PMID 21068446; Mus musculus, lung epithelial cell): Here, we show that lipopolysaccharide (LPS) causes LPCAT1 degradation using the Skp1-Cullin-F-box ubiquitin E3 ligase component, β-transducin repeat-containing protein (β-TrCP), that polyubiquitinates LPCAT1, thereby targeting the enzyme for proteasomal degradation.Lys221 Is a Bona Fide Site for LPCAT1 Ubiquitination